# BEND3 (BEN domain containing 3)

Organism: Homo sapiens
Source: CollecTRI2
Regulator class: candidate transcription cofactor
Content: signed links from curated resources and from text mining of abstracts (ExTRI2); counts in brackets are statements of an increase or a decrease

Activated targets (3):
- ICAM1 (intercellular adhesion molecule 1): ExTRI2; PMID 23441883
- SELE (selectin E): ExTRI2; PMID 23441883
- VCAM1 (vascular cell adhesion molecule 1): ExTRI2; PMID 23441883

Repressed targets (2):
- ABCG2 (ATP binding cassette subfamily G member 2 (JR blood group)): ExTRI2; PMID 33476303
- CALR (calreticulin): ExTRI2; PMID 26481236
